Molecular Basis of Calcium and Phosphorus Inherited Metabolic Disorders
The Molecular Basis of Calcium and Phosphorus Inherited Metabolic Disorders. Anna Papadopoulou, et al. Genes (Basel). 2021 May;12(5):734. PMC8153134, F2

Schematic illustration of Vitamin D metabolism. Vitamin D resulting either from cutaneous synthesis or, directly from the diet, is metabolized to 25(OH)D by the liver mitochondrial 25-hydroxylase (CYP27A1), and the microsomal 25-hydroxylase (CYP2R1). 25(OH)D is further metabolized to 1,25(OH)2D, by the renal 1α-hydroxylase (CYP27B1). 1,25(OH)2D may exerts its biologic effects through its receptor (VDR) or be catabolized by the 24-hydroxylse (CYP24A1). The net effect of 1,25(OH)2D on Ca/P metabolism is the increase in Ca/P serum concentration. PTH on the other hand, ensures increased levels of sCa and decreased levels of sPi. In this figure, the genetic defects associated with alterations in the Vitamin D metabolic pathway are marked in boxes, next to the respective enzymes.

Possible Homo sapiens genes, matched automatically to the figure's text: PTH, CYP2R1, CYP27A1, CYP27B1, VDR, CYP24A1, FGF23
Possible Mus musculus genes, matched automatically to the figure's text: Pth, Cyp2r1, Cyp27a1, Cyp27b1, Vdr, Cyp24a1, Fgf23
